Reaction: TG(18:1(11Z)/18:1(9Z)/18:1(11Z)) + H2O = (9Z)-octadecenoate + 1,2-Diacyl-sn-glycerol (1-(11Z)-octadecenoyl,2-(9Z)-octadecenoyl, 18:1(11Z)/18:1(9Z))
Not balanced or not checked.
Compounds:
- TG(18:1(11Z)/18:1(9Z)/18:1(11Z)) (MNXM135915; chebi:171445), C57H104O6, charge 0, SMILES CCCCCC/C=C\CCCCCCCCCC(=O)OCC(COC(=O)CCCCCCCCC/C=C\CCCCCC)OC(=O)CCCCCCC/C=C\CCCCCCCC
- H2O (WATER; mnx:WATER), H2O, charge 0, SMILES [H]O[H]
- (9Z)-octadecenoate (MNXM1364393; chebi:30823), C18H33O2, charge -1, SMILES CCCCCCCC/C=C\CCCCCCCC(=O)[O-]
- 1,2-Diacyl-sn-glycerol (1-(11Z)-octadecenoyl,2-(9Z)-octadecenoyl, 18:1(11Z)/18:1(9Z)) (MNXM145566; biggM:12dgr18111Z1819Z)

The same reaction in each source database:
- BiGG: H+ + Octadecenoate (n-C18:1) + 1,2-Diacyl-sn-glycerol (1-(11Z)-octadecenoyl,2-(9Z)-octadecenoyl, 18:1(11Z)/18:1(9Z)) = H2O H2O + Triacylglycerol (18:1(11Z)/18:1(9Z)/18:1(11Z))

Names: Triacylglycerol acylhydrolase (18:1(11Z)/18:1(9Z)/18:1(11Z))

Source identifiers: BiGG TAGAH18111Z1819Z18111Z
MetaNetX MNXR104691
